Suppression of Migration and Invasion by 4-Carbomethoxyl-10-Epigyrosanoldie E from the Cultured Soft Coral Sinularia sandensis through the MAPKs Pathway on Oral Cancer Cells
Suppression of Migration and Invasion by 4-Carbomethoxyl-10-Epigyrosanoldie E from the Cultured Soft Coral Sinularia sandensis through the MAPKs Pathway on Oral Cancer Cells. Rou-Yi Fang, et al. Adv Pharmacol Pharm Sci. 2024;2024(NA). PMC10876307, F5

The mechanism of 4-carbomethoxyl-10-epigyrosanoldie E inhibition of Cal-27 and Ca9-22 oral cancer cell migration and invasion mediated by the MAPK pathway

Text mining of the figure suggests these Homo sapiens genes: GRB2, RHOA, CA13, CA12, CA10, CA11, CA9, CA14
